menaquinol-8 biosynthesis (MetaCyc pathway)

1 reaction in ModelSEED biochemistry, ordered through shared intermediates.

1. S-Adenosyl-L-methionine + 2-Demethylmenaquinol 8 <=> S-Adenosyl-homocysteine + H+ + Menaquinol 8
  ADOMET-DMK-METHYLTRANSFER-RXN.c, rxn08130; EC 2.1.1.163

Classes: Menaquinol Biosynthesis; Quinol and Quinone Biosynthesis; Cofactor, Prosthetic Group, Electron Carrier, and Vitamin Biosynthesis

Contained in: superpathway of menaquinol-8 biosynthesis II; superpathway of menaquinol-8 biosynthesis III; superpathway of menaquinol-8 biosynthesis I; superpathway of chorismate metabolism